Pathway: heme O biosynthesis
Organism: Cronobacter sakazakii (strain ATCC BAA-894) (Enterobacter sakazakii)

Class: Porphyrin-containing compound metabolism

Sub-pathway: heme O from protoheme
Step 1 of 1: Protoheme IX farnesyltransferase, gene cyoE (ESA_02874), UniProt A7MFG8, EC 2.5.1.141
  heme b + (2E,6E)-farnesyl diphosphate + H2O = Fe(II)-heme o + diphosphate [RHEA:28070]
  Location: Cell inner membrane; Multi-pass membrane protein
  Evidence for the pathway: by sequence model
